L-histidine degradation into L-glutamate in Bacillus mycoides (strain KBAB4) (Bacillus weihenstephanensis)

Class: Amino-acid degradation

Sub-pathway: N-formimidoyl-L-glutamate from L-histidine
Step 1 of 3: Histidine ammonia-lyase, gene hutH (BcerKBAB4_3339), UniProt A9VPT8, EC 4.3.1.3
  L-histidine = trans-urocanate + NH4(+) [RHEA:21232]
  Location: Cytoplasm
  Evidence for the pathway: by sequence model
Step 2 of 3: Urocanate hydratase, gene hutU (BcerKBAB4_3338), UniProt A9VPT7, EC 4.2.1.49
  4-imidazolone-5-propanoate = trans-urocanate + H2O [RHEA:13101]
  Cofactors: NAD(+)
  Location: Cytoplasm
  Evidence for the pathway: by sequence model
Step 3 of 3: Imidazolonepropionase, gene hutI (BcerKBAB4_3337), UniProt A9VPT6, EC 3.5.2.7
  4-imidazolone-5-propanoate + H2O = N-formimidoyl-L-glutamate [RHEA:23660]
  Cofactors: Zn(2+), Fe(3+)
  Location: Cytoplasm
  Function: Catalyzes the hydrolytic cleavage of the carbon-nitrogen bond in imidazolone-5-propanoate to yield N-formimidoyl-L-glutamate. It is the third step in the universal histidine degradation pathway.
  Evidence for the pathway: by sequence model
